DesR - Bacillales
Bacillales, RegPrecise 3

Biological process: Cold shock response
Regulator family: LuxR
Regulator type: Transcription factor
Regulation mode: repressor
Genomes: Bacillus clausii KSM-K16 (3 genes); Oceanobacillus iheyensis HTE831 (1 genes); Bacillus subtilis subsp. subtilis str. 168 (3 genes); Bacillus licheniformis DSM 13 (3 genes); Bacillus pumilus SAFR-032 (3 genes); Bacillus amyloliquefaciens FZB42 (3 genes)
Most common sites: ATGACAA-(0)-ATGTCAT, ATGACAT-(0)-TTGTCAT, ATGACAA-(0)-GTGTCAT

Regulated gene orthologs, most conserved first:
- des (Fatty-acid desaturase (EC 1.14.99.-)): 6 of 6 genomes (ABC0734, OB2852, BSU19180, BLi02807, BPUM_2588, RBAM_036870)
- desK (Two-component sensor histidine kinase): 5 of 6 genomes (ABC0735, BSU19190, BLi02808, BPUM_2589, RBAM_036860)
- desR (Two-component response regulator of cold shock, OmpR family): 5 of 6 genomes (ABC0736, BSU19200, BLi02809, BPUM_2590, RBAM_036850)
